C4 dicarboxylate / orotate:H+ symporter (Aerobic C4-dicarboxylate transport protein, dctA, UniProt P0A830)

Organism: Escherichia coli K-12

Function:
Involved in symporter activity. Responsible for the aerobic transport of the dicarboxylates fumarate, L- and D-malate and to a lesser extent succinate, from the periplasm across the inner membrane.

Transport:
L-Aspartic acid: Periplasmic Space => Cytosol; Hydrogen Ion: Periplasmic Space => Cytosol; transporter in Inner Membrane